GTPase IMAP family member 8 (gene GIMAP8, UniProt Q8ND71, HMDBP08429, locus 7q36.1); also called IAN-9, Immune-associated nucleotide-binding protein 9, Protein IanT

Organism: Homo sapiens
Location: Mitochondrion; Golgi apparatus; Endoplasmic reticulum
General function: Involved in GTP binding
Specific function: Exerts an anti-apoptotic effect in the immune system and is involved in responses to infections
Domains: AIG1 (PF04548)

Associated metabolites
Guanosine triphosphate; N1-Acetylspermine

Gene Ontology
Function: nucleotide binding; gtp binding; guanyl ribonucleotide binding; guanyl nucleotide binding; purine nucleotide binding; binding

References
PMID 15489334, PMID 17974005, PMID 16103028